PLXNB3
Organism: Homo sapiens
Identifier: Q9ULL4
Protein name: Plexin-B3

Regulation collected from pathway and interaction resources:
SEMA4A (Semaphorin-4A) acts on PLXNB3 [CellChatDB, CellTalkDB, Cellinker, ICELLNET, SPIKE, UniProt; PMID 27533782, 32196115, 26633812, 11245885, 17318185]
SEMA4D (Semaphorin-4D) acts on PLXNB3 [CellChatDB, CellPhoneDB, Cellinker, ICELLNET; PMID 27533782, 26633812, 35922511]
SEMA5A (Semaphorin-5A) activates PLXNB3 [CellChatDB, CellPhoneDB, CellTalkDB, Fantom5, HPMR, ICELLNET, Ramilowski2015, SIGNOR, STRING, Wang, connectomeDB2020, iTALK; PMID 27533782, 15218527, 26633812]
ARHGEF12 (Rho guanine nucleotide exchange factor 12) acts on PLXNB3 [PDZBase; PMID 12123608]
MET (Hepatocyte growth factor receptor) acts on PLXNB3 [Cellinker; PMID 28536399]
CTCF (Transcriptional repressor CTCF) induces transcription of PLXNB3 [DoRothEA-A, ENCODE-proximal, HOCOMOCO, JASPAR, ORegAnno, PAZAR, DoRothEA confidence A; PMID 22951020]
ESR2 (Estrogen receptor beta) induces transcription of PLXNB3 [HTRI, HTRIdb, DoRothEA confidence D; PMID 20034404]
Binding partners, no direction known: ARHGEF11 [HINT, HPRD, Lit-BM-17, SPIKE; PMID 12183458, 12123608, 12421765, 17145710]; BTBD3 [HPRD, SPIKE; PMID 12421765, 17145710]; CUL7 [HPRD, SPIKE; PMID 12421765, 17145710]; CUL9 [HPRD, SPIKE; PMID 12421765]; MAGI2 [HPRD, SPIKE; PMID 12421765, 17145710]; MAGI3 [HPRD, SPIKE; PMID 12421765, 17145710]; SPOCK2 [HPRD, SPIKE; PMID 12421765, 17145710]

Intercellular roles and location: adhesion, cell adhesion, cell surface, extracellular, plasma membrane, plasma membrane transmembrane, receptor, transmembrane, transmembrane predicted
SIGNOR pathways: Axon guidance